Pathway figure: EV-Mediated Neurorestoration During the Chronic Phase of Ischemic Stroke
Paper: Neurovascular Unit-Derived Extracellular Vesicles as Regulators of Post-Stroke Pathology and Neurorestoration. Brianna Powell, et al. Biomolecules. 2026 Mar;16(3). PMC13023610, F5
Text mining of the figure suggests these Homo sapiens genes: BDNF, CRYAB, MIR27A, MIR1-2

Caption: EV-Mediated Neurorestoration During the Chronic Phase of Ischemic Stroke. Schematic representation of EV-associated signaling within the NVU during the chronic phase of ischemic stroke (primarily based on preclinical experimental models; days–weeks post-ischemia). Endothelial, pericyte, astrocyte, microglial, neuronal, and neural progenitor/stem cell-derived EVs have been experimentally associated with angiogenesis, neurogenesis, oligodendrogenesis, and synaptic remodeling. Reported EV cargo includes pro-angiogenic factors (e.g., VEGF and regulatory microRNAs), reparative astrocytic and microglial mediators (e.g., BDNF, CRYAB, miR-124, miR-23a-5p), and synaptic-supportive cargo (e.g., miR-132, synapsin-1, HSP70, neuroglobin). Green arrows indicate restorative processes such as neuronal survival, dendritic growth, OPC differentiation and remyelination support, and synaptic remodeling/network reorganization. Mechanisms illustrated reflect experimentally reported associations in preclinical ischemia models and are highly dependent on cellular activation state, timing, and microenvironmental context rather than representing temporally exclusive or universally causal pathways. Arrows represent reported associations in rodent ischemia models and do not imply temporally exclusive or universally causal mechanisms. Figure was Created in Biorender (https://www.biorender.com/)
